Ribose-phosphate pyrophosphokinase 1 (PRS1, YKL181W, UniProt P32895); also called Phosphoribosyl pyrophosphate synthase 1

Organism: Saccharomyces cerevisiae S288C
EC: 2.7.6.1
Location: Cytoplasm
General function: Involved in magnesium ion binding
Specific function: 5-phosphoribose 1-diphosphate synthase involved in nucleotide, histidine, and tryptophan biosynthesis. Active in heteromultimeric complexes with other 5-phosphoribose 1- diphosphate synthases (PRS2, PRS3, PRS4 and PRS5)

Pathways:
Histidine Biosynthesis (PW002418); Pentose phosphate pathway (ec00030); Purine metabolism (ec00230)

Metabolites:
Adenosine monophosphate; Adenosine triphosphate; D-Ribose 5-phosphate; Phosphoribosyl pyrophosphate; alpha-D-ribose 5-phosphate; hydron

Gene Ontology:
Function: ribose phosphate diphosphokinase activity; binding; ion binding; cation binding; metal ion binding; catalytic activity; magnesium ion binding; transferase activity; transferase activity, transferring phosphorus-containing groups; diphosphotransferase activity
Process: nucleobase, nucleoside, nucleotide and nucleic acid metabolic process; ribonucleoside monophosphate biosynthetic process; nucleobase, nucleoside and nucleotide metabolic process; nucleoside phosphate metabolic process; nucleotide metabolic process; biosynthetic process; cellular biosynthetic process; metabolic process; nucleoside monophosphate metabolic process; nucleoside monophosphate biosynthetic process; nitrogen compound metabolic process; nucleotide biosynthetic process; cellular nitrogen compound metabolic process

References:
PMID 8007970, PMID 7992503, PMID 8154185, PMID 8196765, PMID 9108276, PMID 10212224, PMID 14562095, PMID 14562106, PMID 15280369, PMID 17287358, PMID 18407956